Baicalein (cpd06913) in ModelSEED biochemistry

formula C15H9O5, charge -1, mass 269.0; SMILES O=c1cc(-c2ccccc2)oc2cc([O-])c(O)c(O)c12; InChIKey FXNFHKRTJBSTCS-UHFFFAOYSA-M

Synonyms: 5,6,7-Trihydroxyflavone; 5,6,7-trihydroxyflavone; 5,6-dihydroxy-4-oxo-2-phenyl-4H-chromen-7-olate

KEGG C10023; MetaCyc CPD-12724; ChEBI 78324

Formed in:
- H2O + Baicalin <=> Glucuronate + Baicalein (rxn16374, EC 3.2.1.167)
- H2O + Baicalin <=> beta-D-Glucuronic acid + Baicalein (rxn16375, EC 3.2.1.167)
- H2O + Baicalin <=> Baicalein + GLUCURONATE (rxn22121, EC 3.2.1.167)
- NADPH + O2 + H+ + Chrysin => H2O + NADP + Baicalein (rxn41649)
Consumed in:
- UDPglucuronate + Baicalein <=> UDP + H+ + Baicalin (rxn16370, EC 2.4.1.253)
- H2O2 + Baicalein => 2 H2O + 6,7-dehydrobaicalein (rxn41698, EC 1.11.1.7)
- UDP-glucose + Baicalein <=> UDP + H+ + baicalein 7-O-beta-D-glucoside (rxn43426)